# 1,2-Dihydrosantonin
KEGG compound C02771
Also called: 1,2-Dihydro-alpha-santonin

Properties
Formula: C15H20O3
Exact mass: 248.1412
Mol weight: 248.3175

Reactions
1,2-Dihydrosantonin + NAD+ <=> alpha-Santonin + NADH + H+ (R03882, EC 1.3.1.47)
1,2-Dihydrosantonin + NADP+ <=> alpha-Santonin + NADPH + H+ (R03883, EC 1.3.1.47)

Classification
Lipids > PR  Prenol lipids > PR01 Isoprenoids > PR0103 C15 isoprenoids (sesquiterpenes) > PR010319 Eudesmane sesquiterpenoids
Phytochemical compounds > Terpenoids > Sesquiterpenoids (C15) > Eudesmanes

Cross-references
CAS: 18409-93-3
PubChem: 5724
ChEBI: 16850
LIPIDMAPS: LMPR0103190002
3DMET: B04865
NIKKAJI: J2.737.940K
